Pathway: menaquinone biosynthesis
Organism: Geobacter sulfurreducens (strain ATCC 51573 / DSM 12127 / PCA)

Class: Quinol/quinone metabolism

Sub-pathway: menaquinol from 1,4-dihydroxy-2-naphthoate
Step 2 of 2: Ubiquinone/menaquinone biosynthesis C-methyltransferase UbiE, gene ubiE (GSU0867), UniProt Q74EU2, EC 2.1.1.163, 2.1.1.201
  a 2-demethylmenaquinol + S-adenosyl-L-methionine = a menaquinol + S-adenosyl-L-homocysteine + H(+) [RHEA:42640]
  a 2-methoxy-6-(all-trans-polyprenyl)benzene-1,4-diol + S-adenosyl-L-methionine = a 5-methoxy-2-methyl-3-(all-trans-polyprenyl)benzene-1,4-diol + S-adenosyl-L-homocysteine + H(+) [RHEA:28286]
  Function: Methyltransferase required for the conversion of demethylmenaquinol (DMKH2) to menaquinol (MKH2) and the conversion of 2-polyprenyl-6-methoxy-1,4-benzoquinol (DDMQH2) to 2-polyprenyl-3-methyl-6-methoxy-1,4-benzoquinol (DMQH2).
  Evidence for the pathway: by sequence model
